# Zur regulon

Organism: Desulfomicrobium baculatum DSM 4028
Source: RegPrecise 3
Regulator type: Transcription factor
Regulation mode: repressor
Size: 2 genes in 1 operons
Method: comparative genomics reconstruction; positions are relative to the first gene's start codon

Regulated operons:
Operon znuA-znuC
  Site: ATGCAATCCTGTTGCAT at -46 (score 5.9)
  znuA (Dbac_0624): Zinc ABC transporter, periplasmic-binding protein ZnuA
  znuC (Dbac_0623): Zinc ABC transporter, ATP-binding protein ZnuC

Biological process: Zinc homeostasis
Effector: Zinc ion, (Zn2+)
Regulator family: FUR
Regulator locus tag: Dbac_0621
Regulog: Zur - Desulfovibrionales
